Organism: Bacillus amyloliquefaciens FZB42
Source: RegPrecise 3
Regulator type: Transcription factor
Regulation mode: repressor
Size: 2 genes in 1 operons
Method: comparative genomics reconstruction; positions are relative to the first gene's start codon

Regulated operons:
- lmrA-lmrB. Site: ATAGACCAGTCACTATAT at -54 (score 4.9). Genes: lmrA (RBAM_002990): Transcriptional repressor of multidrug resistance regulon, TetR family; lmrB (RBAM_002980): Lincomycin resistance protein lmrB.

Regulon: QdoR regulon
Biological process: Multidrug resistance
Effector: Quercetin; Fisetin; Tamarixetin; Galangin
Regulator family: TetR
Regulator locus tag: RBAM_032230
Regulog: QdoR - Bacillales
